4 reactions in ModelSEED biochemistry, ordered through shared intermediates.

1. rxn00299 | GTP 7,8-8,9-dihydrolase | H2O + GTP => Formate + H+ + 7,8-Dihydroneopterin 3'-triphosphate | EC 3.5.4.16
2. rxn16806 | 7,8-dihydroneopterin 3'-triphosphate acetaldehyde-lyase (6-carboxy-5,6,7,8-tetrahydropterin and triphosphate-forming) | H2O + 7,8-Dihydroneopterin 3'-triphosphate <=> H+ + Acetaldehyde + Triphosphate + 6-Carboxy-5,6,7,8-tetrahydropterin | EC 4.1.2.50
3. rxn26438 | 7-carboxy-7-deazaguanine synthase | S-Adenosyl-L-methionine + 2 H+ + 6-Carboxy-5,6,7,8-tetrahydropterin => NH3 + L-Methionine + 5'-Deoxyadenosine + 7-Carboxy-7-carbaguanine | EC 4.3.99.-
4. rxn16824 | 7-carboxy-7-carbaguanine:ammonia ligase (ADP-forming) | ATP + NH3 + 7-Carboxy-7-carbaguanine => H2O + ADP + Phosphate + H+ + 7-Cyano-7-deazaguanine | EC 6.3.4.20

The MetaCyc pathway above is preQ0 biosynthesis.
Classes: Secondary Metabolite Biosynthesis